Oxidative phosphorylation in Escherichia coli O157:H7

Class: Energy metabolism

Member: Cytochrome bd-I ubiquinol oxidase subunit 2, gene cydB (Z0901), UniProt P0ABK4, EC 7.1.1.7
  2 a ubiquinol + O2(in) + 4 H(+)(in) = 2 a ubiquinone + 2 H2O(in) + 4 H(+)(out) [RHEA:40527]
  Cofactors: heme b, heme d cis-diol
  Location: Cell inner membrane; Multi-pass membrane protein
